Pathway figure: Evolving roles of canonical WNT signaling in stem cells and tumorigenesis: Implications in targeted cancer therapies
Paper: The evolving roles of canonical WNT signaling in stem cells and tumorigenesis: Implications in targeted cancer therapies. Ke Yang, et al. Lab Invest. 2016 Feb;96(2):116-136. PMC4731283, F1
Text mining of the figure suggests these Homo sapiens genes: ZNRF3, RNF43, SOST, APC, CTNNB1, BCL9, CCND1, DKK1
Text mining of the figure suggests these Mus musculus genes: Znrf3, Rnf43, Sost, Apc, Ctnnb1, Bcl9, Myc, Ccnd1, Axin2, Dkk1

Caption: WNT ligands are post-translationally modified in ER with the participation of porcupine (PORC) and secreted into the extraexcellular space, where WNTs interact with receptors FZDs and co-receptors LRP5/6. Antagonists SFRPs and WIF can bind to WNT ligands while SFRPs can also interact with FZDs. Antagonists SOST and DKKs bind to LRP5/6 to compete with WNT ligands. WNT binding to the receptors initiates the disassembly of the destruction complex consisting of DVL/AXIN/APC/GSK3β/CK1, resulting in the release of the stabilized β-catenin to cytoplasm, which is subsequently transloated into cell nucleus and regulates WNT target genes in concert with co-activators BCL9, Pygo and CBP/p300. TANKs interact with AXIN and promote its degradation. RSPOs interact with LRG5 and membrane-bound E3 ubiquitin ligases ZNRF3/RNF43 and inhibit the ubiquitination-mediated degradation of FZDs. In WNT-OFF cells (the inserted box), the destruction complex is assembled, and the β-catenin protein is phosphorylated by CK1 and GSK3β, and doomed for proteasome-mediated protein degradation.
